EC 2.3.1.80: cysteine-S-conjugate N-acetyltransferase

Class: Transferases (EC 2.-.-.-) > Acyltransferases (EC 2.3.-.-) > Transferring groups other than amino-acyl groups (EC 2.3.1.-)
Reaction catalysed:
- an S-substituted L-cysteine + acetyl-CoA = an N-acetyl-L-cysteine-S-conjugate + CoA + H(+)
Rhea reactions: an S-substituted L-cysteine + acetyl-CoA = an N-acetyl-L-cysteine-S-conjugate + CoA + H(+) (RHEA:19213)
Comments:
- S-benzyl-L-cysteine and, in decreasing order of activity, S-butyl-L-cysteine, S-propyl-L-cysteine, O-benzyl-L-serine and S-ethyl-L-cysteine, can act as acceptor.
Pathways recorded on its proteins:
- Sulfur metabolism; glutathione metabolism (3)
- Amino-acid metabolism (1)

Swiss-Prot proteins (4 in 4 organisms):
- Bacillus subtilis (strain 168): snaA (O34350)
- Homo sapiens (Human): NAT8 (Q9UHE5)
- Mus musculus (Mouse): Nat8 (Q9JIY7)
- Rattus norvegicus (Rat): Nat8 (Q9QXT3)
